Candidate Homo sapiens genes, from OCR of the figure and alias matching: TP53, TP63, TP73, CD274, IFNB1, PDCD1, RPL17, KAT2B, CD8A, CD8B

Caption: Mutant p53-expressing tumors can reprogram M2-type macrophages (M2) and increase tumor invasion. High wild-type p53 activity acts as a brake on M1-like macrophage and, decreased M1-like gene expression. When cancer associated fibroblasts (CAFs) come into contact with cancer cells, their Interferon-β pathway is triggered and interacts with wild-type p53 in fibroblasts to inhibit cancer cell migration, decrease tumor development, and response to stress. In contrast, the function of CAFs is impaired in the presence of mutated p53, where they promote cancer cell proliferation. p53 transactivates programmed death-ligand 1 (PD-L1) and its receptor programmed death-1 (PD-1) in cancer cells and normal T cells in response to stress leading to suppression of CD8+ T cells
Paper: p53 signaling in cancer progression and therapy. Hany E. Marei, et al. Cancer Cell Int. 2021;21:703. PMC8709944, F4
Pathway figure: p53 signaling in cancer progression and therapy
